KIAA1279: innate immunity interactions
Curated in InnateDB. Organism: Homo sapiens.

- KIAA1279 interacts with DPEP1 (physical association). pull down, T cell, embryonic kidney cell line, PMID 16189514; affinity chromatography technology, PMID 16189514
- KIAA1279 interacts with RGR (physical association). pull down, T cell, embryonic kidney cell line, PMID 16189514; affinity chromatography technology, PMID 16189514